ROGDI (rogdi homolog (Drosophila))
Signalling relations curated in SPIKE. Organism: Homo sapiens.

- Interacts with: CEP126 (Y2H) [PMID 16169070, 17145710]; DISC1 (Y2H) [PMID 17145710]; COPS6 (Y2H) [PMID 16169070, 17145710]